pyrrolomycin G (cpd48370) in ModelSEED biochemistry

formula C11H5Cl4N2O4, charge -1, mass 371.991; SMILES O=[N+]([O-])c1c([C@@H](O)c2cc(Cl)cc(Cl)c2O)[n-]c(Cl)c1Cl; InChIKey GJMGYCRPTPFCHM-JTQLQIEISA-N

MetaCyc CPD-24068

Formed in:
- Nitrite + pyrrolomycin C <=> pyrrolomycin G (rxn59431)
Consumed in:
- S-Adenosyl-L-methionine + pyrrolomycin G <=> S-Adenosyl-homocysteine + pyrrolomycin H (rxn57071)
- pyrrolomycin G <=> pyrrolomycin B (rxn59449)